Source: MiMeDB, the Microbial Metabolites Database

Reactions (main precursor => main product):
UDP-2,3-diacetamido-2,3-dideoxy-alpha-D-glucuronic acid => Uridine 5'-diphosphate; enzyme: Dolichyl N-acetyl-alpha-D-glucosaminyl phosphate 3-beta-D-2,3-diacetamido-2,3-dideoxy-beta-D-glucuronosyltransferase; found in 1 microbe, among them Methanococcus voltae; source RHEA
UDP-Glucuronic acid => Uridine 5'-diphosphate; enzyme: Glucosyl-dolichyl phosphate glucuronosyltransferase; found in 1 microbe, among them Haloferax volcanii; source RHEA

Reaction type: Transfer of a glucuronosyl group